Equation: N-acetyl-alpha-D-glucosamine 1-phosphate + UTP + H(+) = UDP-N-acetyl-alpha-D-glucosamine + diphosphate
Left side:
- N-acetyl-alpha-D-glucosamine 1-phosphate [N-acetyl-α-D-glucosamine 1-phosphate(2−)]: CHEBI:57776; formula C8H14NO9P, charge -2; SMILES CC(=O)N[C@H]1[C@@H](OP(=O)([O-])[O-])O[C@H](CO)[C@@H](O)[C@@H]1O
- UTP [UTP(4−)]: CHEBI:46398; formula C9H11N2O15P3, charge -4; SMILES O=c1ccn([C@@H]2O[C@H](COP(=O)([O-])OP(=O)([O-])OP(=O)([O-])[O-])[C@@H](O)[C@H]2O)c(=O)[nH]1
- H(+) [hydron]: CHEBI:15378; formula H, charge 1; SMILES [H+]
Right side:
- UDP-N-acetyl-alpha-D-glucosamine [UDP-N-acetyl-α-D-glucosamine(2−)]: CHEBI:57705; formula C17H25N3O17P2, charge -2; SMILES CC(=O)N[C@H]1[C@@H](OP(=O)([O-])OP(=O)([O-])OC[C@H]2O[C@@H](n3ccc(=O)[nH]c3=O)[C@H](O)[C@@H]2O)O[C@H](CO)[C@@H](O)[C@@H]1O
- diphosphate [diphosphate(3−)]: CHEBI:33019; formula HO7P2, charge -3; SMILES O=P([O-])([O-])OP(=O)([O-])O
Reaction SMILES (left to right): CC(=O)N[C@H]1[C@@H](OP(=O)([O-])[O-])O[C@H](CO)[C@@H](O)[C@@H]1O.O=C1C=CN([C@@H]2O[C@H](COP(=O)([O-])OP(=O)([O-])OP(=O)([O-])[O-])[C@@H](O)[C@H]2O)C(=O)N1.[H+]>>CC(=O)N[C@H]1[C@@H](OP(=O)([O-])OP(=O)([O-])OC[C@H]2O[C@@H](N3C=CC(=O)NC3=O)[C@H](O)[C@@H]2O)O[C@H](CO)[C@@H](O)[C@@H]1O.O=P([O-])([O-])OP(=O)([O-])O
Status: approved, chemically balanced.
Specific form of: a monosaccharide 1-phosphate + UTP + H(+) = a UDP-monosaccharide + diphosphate (RHEA:13205)

Enzymes curated in Swiss-Prot (614 proteins, 613 organisms):
- Arabidopsis thaliana (Mouse-ear cress): GLCNAC1PUT2 (O64765; experimental; PMID:20557289); GLCNAC1PUT1 (Q940S3; experimental; PMID:20557289)
- Escherichia coli (strain K12): glmU (P0ACC7; experimental; PMID:10428949, PMID:8083170, PMID:8555230)
- Homo sapiens (Human): UAP1 (Q16222; physiological direction left-to-right; experimental; PMID:9603950, PMID:9765219)
- Methanocaldococcus jannaschii (strain ATCC 43067 / DSM 2661 / JAL-1 / JCM 10045 / NBRC 100440) (Methanococcus jannaschii): glmU (Q58501; experimental; PMID:18263721)
- Mycobacterium tuberculosis (strain ATCC 25618 / H37Rv): glmU (P9WMN3; experimental; PMID:19121323, PMID:19237750)
- Saccharomyces cerevisiae (strain ATCC 204508 / S288c) (Baker's yeast): QRI1 (P43123; experimental; PMID:9603950)
- Sulfurisphaera tokodaii (strain DSM 16993 / JCM 10545 / NBRC 100140 / 7) (Sulfolobus tokodaii): STK_04520 (Q975F9; experimental; PMID:15598657, PMID:20400541, PMID:25567746, PMID:27864169, PMID:30291121)
- Acanthamoeba polyphaga mimivirus (APMV): MIMI_R689 (Q5UNV4)
- Acaryochloris marina (strain MBIC 11017): glmU (B0C3K5; by sequence model)
- Acetivibrio thermocellus (strain ATCC 27405 / DSM 1237 / JCM 9322 / NBRC 103400 / NCIMB 10682 / NRRL B-4536 / VPI 7372) (Clostridium thermocellum): glmU (A3DIP9; by sequence model)
- Acholeplasma laidlawii (strain PG-8A): glmU (A9NH16; by sequence model)
- Acidiphilium cryptum (strain JF-5): glmU (A5G0T8; by sequence model)
- Acidithiobacillus ferrooxidans (strain ATCC 23270 / DSM 14882 / CIP 104768 / NCIMB 8455) (Ferrobacillus ferrooxidans (strain ATCC 23270)): glmU (B7JB82; by sequence model)
- Acidithiobacillus ferrooxidans (strain ATCC 53993 / BNL-5-31) (Leptospirillum ferrooxidans (ATCC 53993)): glmU (B5ER40; by sequence model)
- Acidovorax ebreus (strain TPSY) (Diaphorobacter sp. (strain TPSY)): glmU (B9MD63; by sequence model)
- Acidovorax sp. (strain JS42): glmU (A1W3Q7; by sequence model)
- Acinetobacter baumannii (strain ACICU): glmU (B2I2B5; by sequence model)
- Acinetobacter baumannii (strain AYE): glmU (B0V9X1; by sequence model)
- Acinetobacter baumannii (strain SDF): glmU (B0VPT6; by sequence model)
- Acinetobacter baylyi (strain ATCC 33305 / BD413 / ADP1): glmU (Q6F6U9; by sequence model)
- Actinobacillus pleuropneumoniae serotype 3 (strain JL03): glmU (B0BUE6; by sequence model)
- Actinobacillus pleuropneumoniae serotype 5b (strain L20): glmU (A3MZV4; by sequence model)
- Actinobacillus pleuropneumoniae serotype 7 (strain AP76): glmU (B3H116; by sequence model)
- Actinobacillus succinogenes (strain ATCC 55618 / DSM 22257 / CCUG 43843 / 130Z): glmU (A6VLS5; by sequence model)
- Aeromonas hydrophila subsp. hydrophila (strain ATCC 7966 / DSM 30187 / BCRC 13018 / CCUG 14551 / JCM 1027 / KCTC 2358 / NCIMB 9240 / NCTC 8049): glmU (A0KQX6; by sequence model)
- Afipia carboxidovorans (strain ATCC 49405 / DSM 1227 / KCTC 32145 / OM5) (Oligotropha carboxidovorans): glmU (B6JFB2; by sequence model)
- Agrobacterium fabrum (strain C58 / ATCC 33970) (Agrobacterium tumefaciens (strain C58)): glmU (Q8UEH0; by sequence model)
- Albidiferax ferrireducens (strain ATCC BAA-621 / DSM 15236 / T118) (Rhodoferax ferrireducens): glmU (Q21ZH9; by sequence model)
- Alcanivorax borkumensis (strain ATCC 700651 / DSM 11573 / NCIMB 13689 / SK2): glmU (Q0VKX6; by sequence model)
- Aliarcobacter butzleri (strain RM4018) (Arcobacter butzleri): glmU (A8EWU5; by sequence model)
- Aliivibrio fischeri (strain ATCC 700601 / ES114) (Vibrio fischeri): glmU (Q5E1N9; by sequence model)
- Aliivibrio fischeri (strain MJ11) (Vibrio fischeri): glmU (B5FCY9; by sequence model)
- Aliivibrio salmonicida (strain LFI1238) (Vibrio salmonicida (strain LFI1238)): glmU (B6EHG2; by sequence model)
- Alkalilimnicola ehrlichii (strain ATCC BAA-1101 / DSM 17681 / MLHE-1): glmU (Q0A4N0; by sequence model)
- Alkaliphilus metalliredigens (strain QYMF): glmU (A6TJM5; by sequence model)
- Alkaliphilus oremlandii (strain OhILAs) (Clostridium oremlandii (strain OhILAs)): glmU (A8MK45; by sequence model)
- Alteromonas mediterranea (strain DSM 17117 / CIP 110805 / LMG 28347 / Deep ecotype): glmU (B4S0Y2; by sequence model)
- Anaeromyxobacter dehalogenans (strain 2CP-C): glmU (Q2IGL4; by sequence model)
- Anaeromyxobacter dehalogenans (strain ATCC BAA-258 / DSM 21875 / 2CP-1): glmU (B8J9N1; by sequence model)
- Anaeromyxobacter sp. (strain Fw109-5): glmU (A7H7I2; by sequence model)
- Anaeromyxobacter sp. (strain K): glmU (B4UGJ1; by sequence model)
- Anaplasma marginale (strain Florida): glmU (B9KHH2; by sequence model)
- Anaplasma marginale (strain St. Maries): glmU (Q5PBV0; by sequence model)
- Aquifex aeolicus (strain VF5): glmU (O66863; by sequence model)
- Aromatoleum aromaticum (strain DSM 19018 / LMG 30748 / EbN1) (Azoarcus sp. (strain EbN1)): glmU (Q5P5P9; by sequence model)
- Azoarcus olearius: glmU (A1KBP7; by sequence model)
- Azorhizobium caulinodans (strain ATCC 43989 / DSM 5975 / JCM 20966 / LMG 6465 / NBRC 14845 / NCIMB 13405 / ORS 571): glmU (A8I4D4; by sequence model)
- Azotobacter vinelandii (strain DJ / ATCC BAA-1303): glmU (C1DMJ0; by sequence model)
- Bacillus anthracis: glmU (Q81VZ1; by sequence model)
- Bacillus anthracis (strain A0248): glmU (C3P9J5; by sequence model)
- Bacillus anthracis (strain CDC 684 / NRRL 3495): glmU (C3LJ22; by sequence model)
- Bacillus caldolyticus: glmU (P42817)
- Bacillus cereus (strain 03BB102): glmU (C1ESX9; by sequence model)
- Bacillus cereus (strain AH187): glmU (B7HPW0; by sequence model)
- Bacillus cereus (strain AH820): glmU (B7JK56; by sequence model)
- Bacillus cereus (strain ATCC 10987 / NRS 248): glmU (Q73FF9; by sequence model)
- Bacillus cereus (strain ATCC 14579 / DSM 31 / CCUG 7414 / JCM 2152 / NBRC 15305 / NCIMB 9373 / NCTC 2599 / NRRL B-3711): glmU (Q81J98; by sequence model)
- Bacillus cereus (strain B4264): glmU (B7HIL7; by sequence model)
- Bacillus cereus (strain G9842): glmU (B7ISV9; by sequence model)
- Bacillus cereus (strain Q1): glmU (B9IZD2; by sequence model)
- Bacillus cereus (strain ZK / E33L): glmU (Q63HI4; by sequence model)
- Bacillus cytotoxicus (strain DSM 22905 / CIP 110041 / 391-98 / NVH 391-98): glmU (A7GJW1; by sequence model)
- Bacillus licheniformis (strain ATCC 14580 / DSM 13 / JCM 2505 / CCUG 7422 / NBRC 12200 / NCIMB 9375 / NCTC 10341 / NRRL NRS-1264 / Gibson 46): glmU (Q65PH1; by sequence model)
- Bacillus mycoides (strain KBAB4) (Bacillus weihenstephanensis): glmU (A9VN62; by sequence model)
- Bacillus subtilis (strain 168): glmU (P14192; by sequence model)
- Bacillus thuringiensis (strain Al Hakam): glmU (A0R8C1; by sequence model)
- Bacillus thuringiensis subsp. konkukian (strain 97-27): glmU (Q6HPW8; by sequence model)
- Bacillus velezensis (strain DSM 23117 / BGSC 10A6 / LMG 26770 / FZB42) (Bacillus amyloliquefaciens subsp. plantarum): glmU (A7Z0H3; by sequence model)
- Bartonella bacilliformis (strain ATCC 35685 / KC583 / Herrer 020/F12,63): glmU (A1USU8; by sequence model)
- Bartonella henselae (strain ATCC 49882 / DSM 28221 / CCUG 30454 / Houston 1) (Rochalimaea henselae): glmU (Q6G321; by sequence model)
- Bartonella quintana (strain Toulouse) (Rochalimaea quintana): glmU (Q6FZH5; by sequence model)
- Bartonella tribocorum (strain DSM 28219 / CCUG 45778 / CIP 105476 / IBS 506): glmU (A9IVJ6; by sequence model)
- Baumannia cicadellinicola subsp. Homalodisca coagulata: glmU (Q1LTV6; by sequence model)
- Bdellovibrio bacteriovorus (strain ATCC 15356 / DSM 50701 / NCIMB 9529 / HD100): glmU (Q6MHV9; by sequence model)
- Bifidobacterium adolescentis (strain ATCC 15703 / DSM 20083 / NCTC 11814 / E194a): glmU (A1A1R9; by sequence model)
- Bifidobacterium animalis subsp. lactis (strain AD011): glmU (B8DU78; by sequence model)
- Bifidobacterium longum (strain DJO10A): glmU (B3DSP5; by sequence model)
- Bifidobacterium longum (strain NCC 2705): glmU (Q8G5P1; by sequence model)
- Bifidobacterium longum subsp. infantis (strain ATCC 15697 / DSM 20088 / JCM 1222 / NCTC 11817 / S12): glmU (B7GSX2; by sequence model)
- Blochmanniella floridana: glmU (Q7VQV4; by sequence model)
- Blochmanniella pennsylvanica (strain BPEN): glmU (Q494C1; by sequence model)
- Bordetella avium (strain 197N): glmU (Q2KTX5; by sequence model)
- Bordetella bronchiseptica (strain ATCC BAA-588 / NCTC 13252 / RB50) (Alcaligenes bronchisepticus): glmU (Q7WE21; by sequence model)
- Bordetella parapertussis (strain 12822 / ATCC BAA-587 / NCTC 13253): glmU (Q7W321; by sequence model)
- Bordetella pertussis (strain Tohama I / ATCC BAA-589 / NCTC 13251): glmU (Q7VT27; by sequence model)
- Bordetella petrii (strain ATCC BAA-461 / DSM 12804 / CCUG 43448 / CIP 107267 / Se-1111R): glmU (A9HWM1; by sequence model)
- Bradyrhizobium diazoefficiens (strain JCM 10833 / BCRC 13528 / IAM 13628 / NBRC 14792 / USDA 110): glmU (Q89LD7; by sequence model)
- Bradyrhizobium sp. (strain ORS 278): glmU (A4YUF4; by sequence model)
- Brevibacillus brevis (strain 47 / JCM 6285 / NBRC 100599): glmU (C0ZHD4; by sequence model)
- Brucella abortus (strain 2308): glmU (Q2YKK2; by sequence model)
- Brucella abortus (strain S19): glmU (B2SB72; by sequence model)
- Brucella abortus biovar 1 (strain 9-941): glmU (Q577Y2; by sequence model)
- Brucella anthropi (strain ATCC 49188 / DSM 6882 / CCUG 24695 / JCM 21032 / LMG 3331 / NBRC 15819 / NCTC 12168 / Alc 37) (Ochrobactrum anthropi): glmU (A6X546; by sequence model)
- Brucella canis (strain ATCC 23365 / NCTC 10854 / RM-666): glmU (A9MBM3; by sequence model)
- Brucella melitensis biotype 1 (strain ATCC 23456 / CCUG 17765 / NCTC 10094 / 16M): glmU (Q8YC48; by sequence model)
- Brucella melitensis biotype 2 (strain ATCC 23457): glmU (C0RLA4; by sequence model)
- Brucella suis (strain ATCC 23445 / NCTC 10510): glmU (A9WYQ2; by sequence model)
- Brucella suis biovar 1 (strain 1330): glmU (Q8FW78; by sequence model)
- Buchnera aphidicola subsp. Acyrthosiphon pisum (strain 5A): glmU (B8D8J0; by sequence model)
- Buchnera aphidicola subsp. Acyrthosiphon pisum (strain APS) (Acyrthosiphon pisum symbiotic bacterium): glmU (P57139; by sequence model)
- Buchnera aphidicola subsp. Acyrthosiphon pisum (strain Tuc7): glmU (B8D6U4; by sequence model)
- Buchnera aphidicola subsp. Baizongia pistaciae (strain Bp): glmU (Q89B26; by sequence model)
- Buchnera aphidicola subsp. Schizaphis graminum (strain Sg): glmU (Q8KA74; by sequence model)
- Burkholderia ambifaria (strain ATCC BAA-244 / DSM 16087 / CCUG 44356 / LMG 19182 / AMMD) (Burkholderia cepacia (strain AMMD)): glmU (Q0BB89; by sequence model)
- Burkholderia ambifaria (strain MC40-6): glmU (B1YP62; by sequence model)
- Burkholderia cenocepacia (strain ATCC BAA-245 / DSM 16553 / LMG 16656 / NCTC 13227 / J2315 / CF5610) (Burkholderia cepacia (strain J2315)): glmU (B4E935; by sequence model)
- Burkholderia cenocepacia (strain HI2424): glmU (A0KB52; by sequence model)
- Burkholderia lata (strain ATCC 17760 / DSM 23089 / LMG 22485 / NCIMB 9086 / R18194 / 383): glmU (Q39C92; by sequence model)
- Burkholderia mallei (strain ATCC 23344): glmU (Q62EP0; by sequence model)
- Burkholderia mallei (strain NCTC 10247): glmU (A3MND6; by sequence model)
- Burkholderia mallei (strain SAVP1): glmU (A1V7Z3; by sequence model)
- Burkholderia multivorans (strain ATCC 17616 / 249): glmU (A9AKB1; by sequence model)
- Burkholderia orbicola (strain AU 1054): glmU (Q1BSY8; by sequence model)
- Burkholderia orbicola (strain MC0-3): glmU (B1JZU8; by sequence model)
- Burkholderia pseudomallei (strain 1106a): glmU (A3NQK0; by sequence model)
- Burkholderia pseudomallei (strain 1710b): glmU (Q3JWX1; by sequence model)
- Burkholderia pseudomallei (strain 668): glmU (A3N4V7; by sequence model)
- Burkholderia pseudomallei (strain K96243): glmU (Q63Y75; by sequence model)
- Burkholderia thailandensis (strain ATCC 700388 / DSM 13276 / CCUG 48851 / CIP 106301 / E264): glmU (Q2T1V2; by sequence model)
- Burkholderia vietnamiensis (strain G4 / LMG 22486) (Burkholderia cepacia (strain R1808)): glmU (A4JIF7; by sequence model)
- Caenorhabditis elegans: C36A4.4 (Q18493)
- Caldanaerobacter subterraneus subsp. tengcongensis (strain DSM 15242 / JCM 11007 / NBRC 100824 / MB4) (Thermoanaerobacter tengcongensis): glmU (Q8R752; by sequence model)
- Caldicellulosiruptor saccharolyticus (strain ATCC 43494 / DSM 8903 / Tp8T 6331): glmU (A4XIS1; by sequence model)
- Campylobacter concisus (strain 13826): glmU (A7ZCS8; by sequence model)
- Campylobacter curvus (strain 525.92): glmU (A7GY50; by sequence model)
- Campylobacter fetus subsp. fetus (strain 82-40): glmU (A0RNZ5; by sequence model)
- Campylobacter hominis (strain ATCC BAA-381 / DSM 21671 / CCUG 45161 / LMG 19568 / NCTC 13146 / CH001A): glmU (A7I1Y8; by sequence model)
- Campylobacter jejuni (strain RM1221): glmU (Q5HUX5; by sequence model)
- Campylobacter jejuni subsp. doylei (strain ATCC BAA-1458 / RM4099 / 269.97): glmU (A7H432; by sequence model)
- Campylobacter jejuni subsp. jejuni serotype O:2 (strain ATCC 700819 / NCTC 11168): glmU (Q9PPA2; by sequence model)
- Campylobacter jejuni subsp. jejuni serotype O:23/36 (strain 81-176): glmU (A1VZG5; by sequence model)
- Campylobacter jejuni subsp. jejuni serotype O:6 (strain 81116 / NCTC 11828): glmU (A8FLN0; by sequence model)
- Campylobacter lari (strain RM2100 / D67 / ATCC BAA-1060): glmU (B9KCL5; by sequence model)
- Candida albicans (Yeast): UAP1 (O74933)
- Carboxydothermus hydrogenoformans (strain ATCC BAA-161 / DSM 6008 / Z-2901): glmU (Q3AFM0; by sequence model)
- Caulobacter vibrioides (strain ATCC 19089 / CIP 103742 / CB 15) (Caulobacter crescentus): glmU (Q9A5Z3; by sequence model)
- Caulobacter vibrioides (strain NA1000 / CB15N) (Caulobacter crescentus): glmU (B8GYT1; by sequence model)
- Cellvibrio japonicus (strain Ueda107) (Pseudomonas fluorescens subsp. cellulosa): glmU (B3PIS4; by sequence model)
- Cereibacter sphaeroides (strain ATCC 17023 / DSM 158 / JCM 6121 / CCUG 31486 / LMG 2827 / NBRC 12203 / NCIMB 8253 / ATH 2.4.1.) (Rhodobacter sphaeroides): glmU (Q3J3H0; by sequence model)
- Cereibacter sphaeroides (strain ATCC 17025 / ATH 2.4.3) (Rhodobacter sphaeroides): glmU (A4WU43; by sequence model)
- Chelativorans sp. (strain BNC1): glmU (Q11HG1; by sequence model)
- Chromobacterium violaceum (strain ATCC 12472 / DSM 30191 / JCM 1249 / CCUG 213 / NBRC 12614 / NCIMB 9131 / NCTC 9757 / MK): glmU (Q7MBG1; by sequence model)
- Chromohalobacter israelensis (strain ATCC BAA-138 / DSM 3043 / CIP 106854 / NCIMB 13768 / 1H11) (Chromohalobacter salexigens): glmU (Q1QSD2; by sequence model)
- Citrobacter koseri (strain ATCC BAA-895 / CDC 4225-83 / SGSC4696): glmU (A8ACN3; by sequence model)
- Clavibacter sepedonicus (Clavibacter michiganensis subsp. sepedonicus): glmU (B0RHI9; by sequence model)
- Clostridioides difficile (strain 630) (Peptoclostridium difficile): glmU (Q181B4; by sequence model)
- Clostridium acetobutylicum (strain ATCC 824 / DSM 792 / JCM 1419 / IAM 19013 / LMG 5710 / NBRC 13948 / NRRL B-527 / VKM B-1787 / 2291 / W): glmU (Q97E92; by sequence model)
- Clostridium beijerinckii (strain ATCC 51743 / NCIMB 8052) (Clostridium acetobutylicum): glmU (A6LPJ1; by sequence model)
- Clostridium botulinum (strain 657 / Type Ba4): glmU (C3KWA1; by sequence model)
- Clostridium botulinum (strain ATCC 19397 / Type A): glmU (A7FPK2; by sequence model)
- Clostridium botulinum (strain Alaska E43 / Type E3): glmU (B2UXS6; by sequence model)
- Clostridium botulinum (strain Eklund 17B / Type B): glmU (B2TI07; by sequence model)
- Clostridium botulinum (strain Hall / ATCC 3502 / NCTC 13319 / Type A): glmU (A5I7S0; by sequence model)
- Clostridium botulinum (strain Kyoto / Type A2): glmU (C1FNF1; by sequence model)
- Clostridium botulinum (strain Langeland / NCTC 10281 / Type F): glmU (A7GJD9; by sequence model)
- Clostridium botulinum (strain Loch Maree / Type A3): glmU (B1KTE7; by sequence model)
- Clostridium botulinum (strain Okra / Type B1): glmU (B1IH02; by sequence model)
- Clostridium kluyveri (strain ATCC 8527 / DSM 555 / NBRC 12016 / NCIMB 10680 / K1): glmU (A5N4I5; by sequence model)
- Clostridium kluyveri (strain NBRC 12016): glmU (B9DY47; by sequence model)
- Clostridium novyi (strain NT): glmU (A0PXK8; by sequence model)
- Clostridium perfringens (strain 13 / Type A): glmU (Q8XHJ3; by sequence model)
- Clostridium perfringens (strain ATCC 13124 / DSM 756 / JCM 1290 / NCIMB 6125 / NCTC 8237 / Type A): glmU (Q0TMG3; by sequence model)
- Clostridium perfringens (strain SM101 / Type A): glmU (Q0SQ61; by sequence model)
- Clostridium tetani (strain Massachusetts / E88): glmU (Q899I9; by sequence model)
- Colwellia psychrerythraea (strain 34H / ATCC BAA-681) (Vibrio psychroerythus): glmU (Q47UE0; by sequence model)
- Corynebacterium aurimucosum (strain ATCC 700975 / DSM 44827 / CIP 107346 / CN-1) (Corynebacterium nigricans): glmU (C3PF87; by sequence model)
- Corynebacterium diphtheriae (strain ATCC 700971 / NCTC 13129 / Biotype gravis): glmU (Q6NI74; by sequence model)
- Corynebacterium efficiens (strain DSM 44549 / YS-314 / AJ 12310 / JCM 11189 / NBRC 100395): glmU (Q8FQV1; by sequence model)
- Corynebacterium glutamicum (strain ATCC 13032 / DSM 20300 / JCM 1318 / BCRC 11384 / CCUG 27702 / LMG 3730 / NBRC 12168 / NCIMB 10025 / NRRL B-2784 / 534): glmU (Q8NRU8; by sequence model)
- Corynebacterium glutamicum (strain R): glmU (A4QCS3; by sequence model)
- Corynebacterium jeikeium (strain K411): glmU (Q4JU42; by sequence model)
- Coxiella burnetii (strain CbuG_Q212) (Coxiella burnetii (strain Q212)): glmU (B6J2E2; by sequence model)
- Coxiella burnetii (strain CbuK_Q154) (Coxiella burnetii (strain Q154)): glmU (B6J965; by sequence model)
- Coxiella burnetii (strain Dugway 5J108-111): glmU (A9KBF4; by sequence model)
- Coxiella burnetii (strain RSA 331 / Henzerling II): glmU (A9NBD3; by sequence model)
- Coxiella burnetii (strain RSA 493 / Nine Mile phase I): glmU (Q83AF3; by sequence model)
- Cronobacter sakazakii (strain ATCC BAA-894) (Enterobacter sakazakii): glmU (A7MMY0; by sequence model)
- Cupriavidus metallidurans (strain ATCC 43123 / DSM 2839 / NBRC 102507 / CH34) (Ralstonia metallidurans): glmU (Q1LS04; by sequence model)
- Cupriavidus necator (strain ATCC 17699 / DSM 428 / KCTC 22496 / NCIMB 10442 / H16 / Stanier 337) (Ralstonia eutropha): glmU (Q0KF07; by sequence model)
- Cupriavidus pinatubonensis (strain JMP 134 / LMG 1197) (Cupriavidus necator (strain JMP 134)): glmU (Q476S2; by sequence model)
- Cupriavidus taiwanensis (strain DSM 17343 / BCRC 17206 / CCUG 44338 / CIP 107171 / LMG 19424 / R1) (Ralstonia taiwanensis (strain LMG 19424)): glmU (B2AGH8; by sequence model)
- Cutibacterium acnes (strain DSM 16379 / KPA171202) (Propionibacterium acnes): glmU (Q6AAD3; by sequence model)
- Cyanothece sp. (strain PCC 7425 / ATCC 29141): glmU (B8HXB5; by sequence model)
- Dechloromonas aromatica (strain RCB): glmU (Q47JK2; by sequence model)
- Deinococcus geothermalis (strain DSM 11300 / CIP 105573 / AG-3a): glmU (Q1IWX3; by sequence model)
- Deinococcus radiodurans (strain ATCC 13939 / DSM 20539 / JCM 16871 / CCUG 27074 / LMG 4051 / NBRC 15346 / NCIMB 9279 / VKM B-1422 / R1): glmU (Q9RW61; by sequence model)
- Desulfitobacterium hafniense (strain DSM 10664 / DCB-2): glmU (B8FY55; by sequence model)
- Desulfitobacterium hafniense (strain Y51): glmU (Q251V1; by sequence model)
- Desulforamulus reducens (strain ATCC BAA-1160 / DSM 100696 / MI-1) (Desulfotomaculum reducens): glmU (A4J0P6; by sequence model)
- Desulforudis audaxviator (strain MP104C): glmU (B1I194; by sequence model)
- Desulfotalea psychrophila (strain LSv54 / DSM 12343): glmU (Q6AMF9)
- Dichelobacter nodosus (strain VCS1703A): glmU (A5EXL2; by sequence model)
- Dictyostelium discoideum (Social amoeba): uap1 (Q54GN5)
- Dinoroseobacter shibae (strain DSM 16493 / NCIMB 14021 / DFL 12): glmU (A8LIS2; by sequence model)
- Ectopseudomonas mendocina (strain ymp) (Pseudomonas mendocina): glmU (A4Y185; by sequence model)
- Edwardsiella ictaluri (strain 93-146): glmU (C5BF42; by sequence model)
- Encephalitozoon cuniculi (strain GB-M1) (Microsporidian parasite): UAP1 (Q8SQS1)
- Enterobacter sp. (strain 638): glmU (A4WGF8; by sequence model)
- Enterococcus faecalis (strain ATCC 700802 / V583): glmU (Q839U1; by sequence model)
- Erwinia tasmaniensis (strain DSM 17950 / CFBP 7177 / CIP 109463 / NCPPB 4357 / Et1/99): glmU (B2VCC9; by sequence model)
- Escherichia coli (strain 55989 / EAEC): glmU (B7L878; by sequence model)
- Escherichia coli (strain ATCC 8739 / DSM 1576 / NBRC 3972 / NCIMB 8545 / WDCM 00012 / Crooks): glmU (B1IX08; by sequence model)
- Escherichia coli (strain K12 / DH10B): glmU (B1X9V8; by sequence model)
- Escherichia coli (strain K12 / MC4100 / BW2952): glmU (C4ZZ08; by sequence model)
- Escherichia coli (strain SE11): glmU (B6I3W7; by sequence model)
- Escherichia coli (strain SMS-3-5 / SECEC): glmU (B1LL57; by sequence model)
- Escherichia coli (strain UTI89 / UPEC): glmU (Q1R4K5; by sequence model)
- Escherichia coli O127:H6 (strain E2348/69 / EPEC): glmU (B7UMJ5; by sequence model)
- Escherichia coli O139:H28 (strain E24377A / ETEC): glmU (A7ZTU1; by sequence model)
- Escherichia coli O157:H7: glmU (P0ACC8; by sequence model)
- Escherichia coli O157:H7 (strain EC4115 / EHEC): glmU (B5YXD4; by sequence model)
- Escherichia coli O17:K52:H18 (strain UMN026 / ExPEC): glmU (B7NF46; by sequence model)
- Escherichia coli O1:K1 / APEC: glmU (A1AHR2; by sequence model)
- Escherichia coli O45:K1 (strain S88 / ExPEC): glmU (B7MGF0; by sequence model)
- Escherichia coli O6:H1 (strain CFT073 / ATCC 700928 / UPEC): glmU (Q8FBT3; by sequence model)
- Escherichia coli O6:K15:H31 (strain 536 / UPEC): glmU (Q0TAX9; by sequence model)
- Escherichia coli O7:K1 (strain IAI39 / ExPEC): glmU (B7NR32; by sequence model)
- Escherichia coli O8 (strain IAI1): glmU (B7M586; by sequence model)
- Escherichia coli O81 (strain ED1a): glmU (B7N2G9; by sequence model)
- Escherichia coli O9:H4 (strain HS): glmU (A8A6J2; by sequence model)
- Escherichia fergusonii (strain ATCC 35469 / DSM 13698 / CCUG 18766 / IAM 14443 / JCM 21226 / LMG 7866 / NBRC 102419 / NCTC 12128 / CDC 0568-73): glmU (B7LK74; by sequence model)
- Exiguobacterium artemiae (strain DSM 17290 / CCUG 55495 / CIP 109462 / JCM 13490 / 255-15) (Exiguobacterium sibiricum): glmU (B1YGP5; by sequence model)
- Exiguobacterium sp. (strain ATCC BAA-1283 / AT1b): glmU (C4KZV1; by sequence model)
- Fervidobacterium nodosum (strain ATCC 35602 / DSM 5306 / Rt17-B1): glmU (A7HKM7; by sequence model)
- Francisella philomiragia subsp. philomiragia (strain ATCC 25017 / CCUG 19701 / FSC 153 / O#319-036): glmU (B0TZM4; by sequence model)
- Francisella tularensis subsp. holarctica (strain FTNF002-00 / FTA): glmU (A7NAF3; by sequence model)
- Francisella tularensis subsp. holarctica (strain LVS): glmU (Q2A4X7; by sequence model)
- Francisella tularensis subsp. holarctica (strain OSU18): glmU (Q0BN96; by sequence model)
- Francisella tularensis subsp. mediasiatica (strain FSC147): glmU (B2SFB5; by sequence model)
- Francisella tularensis subsp. novicida (strain ATCC 15482 / CCUG 33449 / U112): glmU (A0Q565; by sequence model)
- Francisella tularensis subsp. tularensis (strain FSC 198): glmU (Q14J62; by sequence model)
- Francisella tularensis subsp. tularensis (strain SCHU S4 / Schu 4): glmU (Q5NHR0; by sequence model)
- Francisella tularensis subsp. tularensis (strain WY96-3418): glmU (A4IZM7; by sequence model)
- Frankia casuarinae (strain DSM 45818 / CECT 9043 / HFP020203 / CcI3): glmU (Q2J5Y1; by sequence model)
- Fusobacterium nucleatum subsp. nucleatum (strain ATCC 25586 / DSM 15643 / BCRC 10681 / CIP 101130 / JCM 8532 / KCTC 2640 / LMG 13131 / VPI 4355): glmU (Q8RHM3; by sequence model)
- Geobacillus kaustophilus (strain HTA426): glmU (Q5L3V0; by sequence model)
- Geobacillus sp. (strain WCH70): glmU (C5D371; by sequence model)
- Geobacillus thermodenitrificans (strain NG80-2): glmU (A4IJC6; by sequence model)
- Geobacter metallireducens (strain ATCC 53774 / DSM 7210 / GS-15): glmU (Q39ZH2; by sequence model)
- Geobacter sulfurreducens (strain ATCC 51573 / DSM 12127 / PCA): glmU (Q74GH5; by sequence model)
- Geotalea daltonii (strain DSM 22248 / JCM 15807 / FRC-32) (Geobacter daltonii): glmU (B9M701; by sequence model)
- Geotalea uraniireducens (strain Rf4) (Geobacter uraniireducens): glmU (A5GDL4; by sequence model)
- Gillisella ampelina (strain ATCC BAA-846 / DSM 112012 / S4) (Agrobacterium vitis): glmU (B9JWC4; by sequence model)
- Glaesserella parasuis serovar 5 (strain SH0165) (Haemophilus parasuis): glmU (B8F3K4; by sequence model)
- Gloeobacter violaceus (strain ATCC 29082 / PCC 7421): glmU (Q7NNG8; by sequence model)
- Gloeothece citriformis (strain PCC 7424) (Cyanothece sp. (strain PCC 7424)): glmU (B7KIE0; by sequence model)
- Gluconacetobacter diazotrophicus (strain ATCC 49037 / DSM 5601 / CCUG 37298 / CIP 103539 / LMG 7603 / PAl5): glmU (A9HI46; by sequence model)
- Gluconobacter oxydans (strain 621H) (Gluconobacter suboxydans): glmU (Q5FUY6; by sequence model)
- Granulibacter bethesdensis (strain ATCC BAA-1260 / CGDNIH1): glmU (Q0BSR5; by sequence model)
- Haemophilus ducreyi (strain 35000HP / ATCC 700724): glmU (Q7VLE6; by sequence model)
- Haemophilus influenzae (strain 86-028NP): glmU (Q4QMS5; by sequence model)
- Haemophilus influenzae (strain ATCC 51907 / DSM 11121 / KW20 / Rd): glmU (P43889; by sequence model)
- Haemophilus influenzae (strain PittEE): glmU (A5UE94; by sequence model)
- Haemophilus influenzae (strain PittGG): glmU (A5UHD3; by sequence model)
- Hahella chejuensis (strain KCTC 2396): glmU (Q2S6P3; by sequence model)
- Halalkalibacterium halodurans (strain ATCC BAA-125 / DSM 18197 / FERM 7344 / JCM 9153 / C-125) (Bacillus halodurans): glmU (Q9KGJ6; by sequence model)
- Halorhodospira halophila (strain DSM 244 / SL1) (Ectothiorhodospira halophila (strain DSM 244 / SL1)): glmU (A1WZS9; by sequence model)
- Hamiltonella defensa subsp. Acyrthosiphon pisum (strain 5AT): glmU (C4K351; by sequence model)
- Helicobacter acinonychis (strain Sheeba): glmU (Q17XI1; by sequence model)
- Helicobacter hepaticus (strain ATCC 51449 / 3B1): glmU (Q7VIB6; by sequence model)
- Helicobacter pylori (strain ATCC 700392 / 26695) (Campylobacter pylori): glmU (O25393; by sequence model)
- Helicobacter pylori (strain HPAG1): glmU (Q1CTI8; by sequence model)
- Helicobacter pylori (strain J99 / ATCC 700824) (Campylobacter pylori J99): glmU (Q9ZLF6; by sequence model)
- Helicobacter pylori (strain P12): glmU (B6JLS1; by sequence model)
- Heliobacterium modesticaldum (strain ATCC 51547 / Ice1): glmU (B0TBA0; by sequence model)
- Herminiimonas arsenicoxydans: glmU (A4G9W6; by sequence model)
- Histophilus somni (strain 129Pt) (Haemophilus somnus): glmU (Q0I1G0; by sequence model)
- Histophilus somni (strain 2336) (Haemophilus somnus): glmU (B0UW09; by sequence model)
- Hydrogenobaculum sp. (strain Y04AAS1): glmU (B4U648; by sequence model)
- Hydrogenovibrio crunogenus (strain DSM 25203 / XCL-2) (Thiomicrospira crunogena): glmU (Q31DM2; by sequence model)
- Hyphomonas neptunium (strain ATCC 15444): glmU (Q0C4B0; by sequence model)
- Idiomarina loihiensis (strain ATCC BAA-735 / DSM 15497 / L2-TR): glmU (Q5QZH4; by sequence model)
- Jannaschia sp. (strain CCS1): glmU (Q28MG0; by sequence model)
- Janthinobacterium sp. (strain Marseille) (Minibacterium massiliensis): glmU (A6T3N4; by sequence model)
- Kineococcus radiotolerans (strain ATCC BAA-149 / DSM 14245 / SRS30216): glmU (A6W6V0; by sequence model)
- Klebsiella pneumoniae subsp. pneumoniae (strain ATCC 700721 / MGH 78578): glmU (A6TG34; by sequence model)
- Klebsiella variicola (strain 342) (Klebsiella pneumoniae): glmU (B5XZM7; by sequence model)
- Koribacter versatilis (strain Ellin345): glmU (Q1IQY5; by sequence model)
- Kosmotoga olearia (strain ATCC BAA-1733 / DSM 21960 / TBF 19.5.1): glmU (C5CFS2; by sequence model)
- Lactiplantibacillus plantarum (strain ATCC BAA-793 / NCIMB 8826 / WCFS1) (Lactobacillus plantarum): glmU (Q88Z86; by sequence model)
- Lactobacillus acidophilus (strain ATCC 700396 / NCK56 / N2 / NCFM): glmU (Q5FMG0; by sequence model)
- Lactobacillus delbrueckii subsp. bulgaricus (strain ATCC 11842 / DSM 20081 / BCRC 10696 / JCM 1002 / NBRC 13953 / NCIMB 11778 / NCTC 12712 / WDCM 00102 / Lb 14): glmU (Q1GBQ8; by sequence model)
- Lactobacillus delbrueckii subsp. bulgaricus (strain ATCC BAA-365 / Lb-18): glmU (Q04C57; by sequence model)
- Lactobacillus gasseri (strain ATCC 33323 / DSM 20243 / BCRC 14619 / CIP 102991 / JCM 1131 / KCTC 3163 / NCIMB 11718 / NCTC 13722 / AM63): glmU (Q046K2; by sequence model)
- Lactobacillus helveticus (strain DPC 4571): glmU (A8YX58; by sequence model)
- Lactobacillus johnsonii (strain CNCM I-12250 / La1 / NCC 533): glmU (Q74LH7; by sequence model)
- Lactococcus lactis subsp. cremoris (strain MG1363): glmU (A2RMV7; by sequence model)
- Lactococcus lactis subsp. cremoris (strain SK11): glmU (Q02WW6; by sequence model)
- Lactococcus lactis subsp. lactis (strain IL1403) (Streptococcus lactis): glmU (Q9CEF8; by sequence model)
- Latilactobacillus sakei subsp. sakei (strain 23K) (Lactobacillus sakei subsp. sakei): glmU (Q38V29; by sequence model)
- Lawsonia intracellularis (strain PHE/MN1-00): glmU (Q1MQ72; by sequence model)
- Legionella pneumophila (strain Corby): glmU (A5II48; by sequence model)
- Legionella pneumophila (strain Lens): glmU (Q5WST8; by sequence model)
- Legionella pneumophila (strain Paris): glmU (Q5X112; by sequence model)
- Legionella pneumophila subsp. pneumophila (strain Philadelphia 1 / ATCC 33152 / DSM 7513): glmU (Q5ZRK6; by sequence model)
- Leifsonia xyli subsp. xyli (strain CTCB07): glmU (Q6ADP6; by sequence model)
- Levilactobacillus brevis (strain ATCC 367 / BCRC 12310 / CIP 105137 / JCM 1170 / LMG 11437 / NCIMB 947 / NCTC 947) (Lactobacillus brevis): glmU (Q03T39; by sequence model)
- Ligilactobacillus salivarius (strain UCC118) (Lactobacillus salivarius): glmU (Q1WV55; by sequence model)

Enzyme classification: EC 2.7.7.23, UDP-N-acetylglucosamine diphosphorylase
Gene Ontology function: GO:0003977 UDP-N-acetylglucosamine diphosphorylase activity
Cross-references: EcoCyc NAG1P-URIDYLTRANS-RXN; MetaCyc NAG1P-URIDYLTRANS-RXN; Reactome R-HSA-446204.3; KEGG R00416
Rhea entry RHEA:13509. (part 1 of 2)
